Curated chemical-gene interactions, Comparative Toxicogenomics Database
Organism: Gallus gallus

The compound results in decreased activity of protein:
- KCNN2 (PMID 15868189)

Compound: Apamin (MeSH D001030)
